Pathway figure: Roles of phosphodiesterases in the regulation of the cardiac cyclic nucleotide cross-talk signaling network
Paper: Roles of phosphodiesterases in the regulation of the cardiac cyclic nucleotide cross-talk signaling network. Claire Y. Zhao, et al. J Mol Cell Cardiol. ;91:215-227. PMC4764497, Fig. 1

Caption: (A) The cN cross-talk signaling network model is composed of the β-adrenergic pathway (red background), the NO/cGMP/PKG signaling pathway (blue background), and cross-talk between them (yellow background). Cross-talk is mediated by PDEs 1–5. In the regulation of cAMP- (B) and cGMP- (C) hydrolysis, cNs exert positive (green arrows) or negative (red arrows) regulation of PDE activities. In particular, PDE2 hydrolysis rate of either cN is stimulated (green arrow) by low concentrations of the other cN but is suppressed (red arrow) if the concentrations are sufficiently high. To avoid crowding the figure, the hydrolysis reactions of cNs are omitted in (B) and (C), which would have been drawn as red arrows originating from each PDE to cAMP in (B) and cGMP in (C). Instead, hydrolysis of cAMP and cGMP are respectively represented by ovals of faded red in (B) and faded blue in (C).
